Type: complex
Organism: Homo sapiens

Targets:
[this complex] up-regulates Skeletal_muscle_differentiation (phenotype) (indirect). PMID 17704303

Regulator: TAF3/TRF3
Identifier: SIGNOR-C23
Members: TAF3, TBPL2